Bcl-2
Organism: Homo sapiens
Source: UniProt family, family

Members (16):
1. BAD, BAK1, BAX, BBC3, BCL2, BCL2A1, BCL2L1, BCL2L10, BCL2L11, BCL2L12, BCL2L13, BCL2L14, BCL2L2, BMF, BOK, MCL1